Gluconeogenesis in Mycobacterium ulcerans (strain Agy99)

Class: Carbohydrate biosynthesis

Member: Phosphoenolpyruvate carboxykinase [GTP], gene pckG (MUL_1101), UniProt A0PMX1, EC 4.1.1.32
  oxaloacetate + GTP = phosphoenolpyruvate + GDP + CO2 [RHEA:10388]
  Cofactors: Mn(2+)
  Location: Cytoplasm
  Function: Catalyzes the conversion of oxaloacetate (OAA) to phosphoenolpyruvate (PEP), the rate-limiting step in the metabolic pathway that produces glucose from lactate and other precursors derived from the citric acid cycle.
  Evidence for the pathway: by sequence model
Member: Glucose-6-phosphate isomerase, gene pgi (MUL_4416), UniProt A0PVN7, EC 5.3.1.9
  alpha-D-glucose 6-phosphate = beta-D-fructose 6-phosphate [RHEA:11816]
  Location: Cytoplasm
  Evidence for the pathway: by sequence model
Member: Triosephosphate isomerase, gene tpiA (MUL_1830), UniProt A0PPN4, EC 5.3.1.1
  D-glyceraldehyde 3-phosphate = dihydroxyacetone phosphate [RHEA:18585]
  Location: Cytoplasm
  Evidence for the pathway: by sequence model
